L-histidine biosynthesis in Desulfovibrio desulfuricans (strain ATCC 27774 / DSM 6949 / MB)

Class: Amino-acid biosynthesis

Sub-pathway: L-histidine from 5-phospho-alpha-D-ribose 1-diphosphate
Step 4 of 9: 1-(5-phosphoribosyl)-5-[(5-phosphoribosylamino)methylideneamino] imidazole-4-carboxamide isomerase, gene hisA (Ddes_1811), UniProt B8J249, EC 5.3.1.16
  1-(5-phospho-beta-D-ribosyl)-5-[(5-phospho-beta-D-ribosylamino)methylideneamino]imidazole-4-carboxamide = 5-[(5-phospho-1-deoxy-D-ribulos-1-ylimino)methylamino]-1-(5-phospho-beta-D-ribosyl)imidazole-4-carboxamide [RHEA:15469]
  Location: Cytoplasm
  Evidence for the pathway: by sequence model
Step 5 of 9: Imidazole glycerol phosphate synthase subunit HisF, gene hisF (Ddes_0091), UniProt B8J216, EC 4.3.2.10
  5-[(5-phospho-1-deoxy-D-ribulos-1-ylimino)methylamino]-1-(5-phospho-beta-D-ribosyl)imidazole-4-carboxamide + L-glutamine = D-erythro-1-(imidazol-4-yl)glycerol 3-phosphate + 5-amino-1-(5-phospho-beta-D-ribosyl)imidazole-4-carboxamide + L-glutamate + H(+) [RHEA:24793]
  Location: Cytoplasm
  Evidence for the pathway: by sequence model
Step 5 of 9: Imidazole glycerol phosphate synthase subunit HisH, gene hisH (Ddes_0090), UniProt B8J215, EC 4.3.2.10, 3.5.1.2
  5-[(5-phospho-1-deoxy-D-ribulos-1-ylimino)methylamino]-1-(5-phospho-beta-D-ribosyl)imidazole-4-carboxamide + L-glutamine = D-erythro-1-(imidazol-4-yl)glycerol 3-phosphate + 5-amino-1-(5-phospho-beta-D-ribosyl)imidazole-4-carboxamide + L-glutamate + H(+) [RHEA:24793]
  L-glutamine + H2O = L-glutamate + NH4(+) [RHEA:15889]
  Location: Cytoplasm
  Evidence for the pathway: by sequence model
